DBH+SLC6A2
Organism: Homo sapiens

Receptors in cell-cell communication lists:
ADRA1A (Alpha-1A adrenergic receptor): listed by CellChatDB v2, OmniPath ligrecextra; Noradrenaline signalling; non-protein signaling; PMID 29733063
ADRA1B (Alpha-1B adrenergic receptor): listed by CellChatDB v2, OmniPath ligrecextra; Noradrenaline signalling; non-protein signaling; PMID 29733063
ADRA1D (Alpha-1D adrenergic receptor): listed by CellChatDB v2, OmniPath ligrecextra; Noradrenaline signalling; non-protein signaling; PMID 29733063
ADRA2A (Alpha-2A adrenergic receptor): listed by CellChatDB v2, OmniPath ligrecextra; Noradrenaline signalling; non-protein signaling; PMID 29733063
ADRA2B (Alpha-2B adrenergic receptor): listed by CellChatDB v2, OmniPath ligrecextra; Noradrenaline signalling; non-protein signaling; PMID 29733063
ADRA2C (Alpha-2C adrenergic receptor): listed by CellChatDB v2, OmniPath ligrecextra; Noradrenaline signalling; non-protein signaling; PMID 29733063
ADRB1 (Beta-1 adrenergic receptor): listed by CellChatDB v2, OmniPath ligrecextra; Noradrenaline signalling; non-protein signaling; PMID 29733063
ADRB2 (Beta-2 adrenergic receptor): listed by CellChatDB v2, OmniPath ligrecextra; Noradrenaline signalling; non-protein signaling; PMID 29733063
ADRB3 (Beta-3 adrenergic receptor): listed by CellChatDB v2, OmniPath ligrecextra; Noradrenaline signalling; non-protein signaling; PMID 29733063